APOE, apolipoprotein E (Homo sapiens)
=====================================

Lipid-related gene in the LIPID MAPS Proteome Database (LMP000386). Gene ID 348. UniProt P02649.

Synonyms: AD2; APO-E; LDLCQ5; LPG
Map Location: 19q13.2
Summary: The protein encoded by this gene is a major apoprotein of the chylomicron. It binds to a specific liver and peripheral cell receptor, and is essential for the normal catabolism of triglyceride-rich lipoprotein constituents. This gene maps to chromosome 19 in a cluster with the related apolipoprotein C1 and C2 genes. Mutations in this gene result in familial dysbetalipoproteinemia, or type III hyperlipoproteinemia (HLP III), in which increased plasma cholesterol and triglycerides are the consequence of impaired clearance of chylomicron and VLDL remnants. Alternative splicing results in multiple transcript variants. [provided by RefSeq, Nov 2014]
Disease: Alzheimer disease 2 (AD2) [MIM
Disease: Familial hypercholesterolemia (FH) [MIM
Disease: Hyperlipoproteinemia 3 (HLPP3) [MIM
Disease: Lipoprotein glomerulopathy (LPG) [MIM
Disease: Sea-blue histiocyte disease (SBHD) [MIM
Function: Mediates the binding, internalization, and catabolism of lipoprotein particles. It can serve as a ligand for the LDL (apo B/E) receptor and for the specific apo-E receptor (chylomicron remnant) of hepatic tissues.
Ptm: Glycated in plasma VLDL of normal subjects, and of hyperglycemic diabetic patients at a higher level (2-3 fold).
Ptm: Phosphorylation sites are present in the extracellular medium.
Ptm: Synthesized with the sialic acid attached by O-glycosidic linkage and is subsequently desialylated in plasma. O-glycosylated with core 1 or possibly core 8 glycans. Thr-307 and Thr-314 are minor glycosylation siteS compared to Ser-308.
Similarity: Belongs to the apolipoprotein A1/A4/E family.
Subcellular Location: Secreted.
Tissue Specificity: Occurs in all lipoprotein fractions in plasma. It constitutes 10-20% of very low density lipoproteins (VLDL) and 1-2% of high density lipoproteins (HDL). APOE is produced in most organs. Significant quantities are produced in liver, brain, spleen, lung, adrenal, ovary, kidney and muscle.
KEGG pathways: Alzheimer's disease
Reactome pathways: Scavenging by Class A Receptors
GO function: antioxidant activity (IDA); beta-amyloid binding (IDA); cholesterol transporter activity (IEA); heparin binding (IDA); hydroxyapatite binding (IEA); identical protein binding (IDA); lipid binding (IDA); lipid transporter activity (IDA); lipoprotein particle binding (IEA); low-density lipoprotein particle receptor binding (IDA); metal chelating activity (IDA); phosphatidylcholine-sterol O-acyltransferase activator activity (IDA); phospholipid binding (IDA); protein homodimerization activity (IPI); tau protein binding (IPI); very-low-density lipoprotein particle receptor binding (IDA)
GO process: G-protein coupled receptor signaling pathway (IDA); N-methyl-D-aspartate receptor clustering (IDA); aging (IEA); alpha-amino-3-hydroxy-5-methyl-4-isoxazole propionate selective glutamate receptor clustering (IDA); artery morphogenesis (IEA); cGMP-mediated signaling (IDA); cell death (IEA); cellular calcium ion homeostasis (IEA); cellular response to cholesterol (IEA); cellular response to growth factor stimulus (IEA); cellular response to interleukin-1 (IEA); cholesterol catabolic process (IEA); cholesterol efflux (IDA); cholesterol homeostasis (IDA); cholesterol metabolic process (IDA); chylomicron remnant clearance (IMP); cytoskeleton organization (TAS); fatty acid homeostasis (IDA); high-density lipoprotein particle assembly (IDA); high-density lipoprotein particle clearance (IDA); high-density lipoprotein particle remodeling (IGI); intracellular transport (TAS); lipoprotein biosynthetic process (IEA); lipoprotein catabolic process (IEA); lipoprotein metabolic process (TAS); long-chain fatty acid transport (IDA); low-density lipoprotein particle remodeling (IEA); maintenance of location in cell (IEA); negative regulation of MAP kinase activity (IDA); negative regulation of beta-amyloid formation (IDA); negative regulation of blood coagulation (IDA); negative regulation of blood vessel endothelial cell migration (IDA); negative regulation of cholesterol biosynthetic process (IDA); negative regulation of cholesterol efflux (IDA); negative regulation of dendritic spine development (IDA); negative regulation of dendritic spine maintenance (IDA); negative regulation of endothelial cell proliferation (IDA); negative regulation of inflammatory response (IC); negative regulation of lipid biosynthetic process (IDA); negative regulation of lipid transport across blood brain barrier (IDA); negative regulation of neuron apoptotic process (IEA); negative regulation of neuron death (IDA); negative regulation of phospholipid efflux (IDA); negative regulation of platelet activation (IDA); negative regulation of postsynaptic membrane organization (IDA); negative regulation of presynaptic membrane organization (IDA); nitric oxide mediated signal transduction (IDA); oligodendrocyte differentiation (IEA); peripheral nervous system axon regeneration (IEA); phospholipid efflux (IDA); phototransduction, visible light (TAS); positive regulation of axon extension (IEA); positive regulation of beta-amyloid formation (IDA); positive regulation of cGMP biosynthetic process (IDA); positive regulation of cholesterol efflux (IDA); positive regulation of cholesterol esterification (IDA); positive regulation of dendritic spine development (IDA); positive regulation of dendritic spine maintenance (IDA); positive regulation of lipid biosynthetic process (IDA); positive regulation of lipid transport across blood brain barrier (IDA); positive regulation of low-density lipoprotein particle receptor catabolic process (IDA); positive regulation of membrane protein ectodomain proteolysis (IDA); positive regulation of neurofibrillary tangle assembly (IDA); positive regulation of neuron death (IDA); positive regulation of nitric-oxide synthase activity (IDA); positive regulation of phospholipid efflux (IDA); positive regulation of postsynaptic membrane organization (IDA); positive regulation of presynaptic membrane organization (IDA); protein import (IDA); receptor-mediated endocytosis (IDA); regulation of Cdc42 protein signal transduction (IDA); regulation of axon extension (TAS); regulation of beta-amyloid clearance (IDA); regulation of neuron death (IDA); regulation of neuronal synaptic plasticity (TAS); regulation of tau-protein kinase activity (IDA); response to dietary excess (IEA); response to ethanol (IEA); response to insulin (IEA); response to reactive oxygen species (NAS); response to retinoic acid (IEA); retinoid metabolic process (TAS); reverse cholesterol transport (IDA); small molecule metabolic process (TAS); synaptic transmission, cholinergic (TAS); triglyceride metabolic process (IDA); vasodilation (IEA); very-low-density lipoprotein particle clearance (IDA); very-low-density lipoprotein particle remodeling (IDA)
GO component: Golgi apparatus (IEA); blood microparticle (IDA); chylomicron (IDA); cytoplasm (TAS); dendrite (NAS); early endosome (TAS); endocytic vesicle lumen (TAS); extracellular matrix (IDA); extracellular region (TAS); extracellular space (IDA); extracellular vesicular exosome (IDA); extrinsic component of external side of plasma membrane (IEA); high-density lipoprotein particle (IDA); intermediate-density lipoprotein particle (IDA); late endosome (IEA); low-density lipoprotein particle (IDA); membrane (IDA); neuronal cell body (NAS); nucleus (IDA); plasma membrane (TAS); very-low-density lipoprotein particle (IDA); vesicle (IDA)
Domains: Apolipoprotein A/E